TNS3 (Homo sapiens): relations recorded in PhosphoSitePlus

TNS3 has its phosphorylation controlled by SRC [PMID 16946300, 19732724].